SMN1 (survival of motor neuron 1, telomeric)
Signalling relations curated in SPIKE. Organism: Homo sapiens.

- Interacts with: NTAQ1 (Y2H) [PMID 17145710]; COIL (IP) [PMID 16713569]; GDF9 (IP) [PMID 16169070]; GSK3B (Y2H) [PMID 17145710]; SYNCRIP (IP) [PMID 16189514]; LSM5 (IP) [PMID 16189514]; RIF1 (Y2H) [PMID 17145710]; GEMIN5 (Y2H) [PMID 17145710]; GEMIN7 (IP) [PMID 16189514]; GEMIN4 (Y2H) [PMID 17145710]; MED9 (Y2H) [PMID 17145710]; HNRNPR (IP) [PMID 16189514]; KPNB1 (Y2H) [PMID 17145710]; UNC119 (IP) [PMID 16169070]; BAG6 (IP) [PMID 16713569]; GAR1 (IP) [PMID 16189514]; LSM3 (IP) [PMID 16189514]; RNPS1 (Y2H) [PMID 17145710]; MED26 (Y2H) [PMID 17145710]; TP53 (IP) [PMID 16713569]; OSTF1 (IP) [PMID 16189514]; DDX20 (Y2H) [PMID 17145710]; LSM2 (IP) [PMID 16189514]; SNRPB (Y2H) [PMID 17145710]; POP7 (IP) [PMID 16189514]
- Interacts with: MED19 (Y2H) [PMID 17145710]; GEMIN2 (Y2H) [PMID 17145710]; LENG8 (IP) [PMID 16713569]; LSM4 (IP) [PMID 16189514]; LSM6 (IP) [PMID 16189514]; COPS6 (IP) [PMID 16169070]; LSM1 (IP) [PMID 16189514]